Drug: Tilrekimig (USAN)
KEGG drug D12962

Properties
  Formula: C8570H13217N2293O2698S57
  Exact mass: 193246.1598
  Mol weight: 193365.19
  Type: Peptide Multispecific antibody
  Sequence: (A chain) DIQMTQSPSS LSASVGDRVT ITCKASESVD HFGWSLVHWY QQKPGKAPKL LIYRASNLES GVPSRFSGSG SGTDFTLTIS SLQPEDFATY YCQQSNEDPW TFGGGTKVEI KRTVAAPSVF IFPPSDEQLK SGTASVVCLL NNFYPREAKV QWKVDNALQS GNSQESVTEQ DSKDSTYSLS STLTLSKADY EKHKVYACEV THQGLSSPVT KSFNRGECGG GGSEVTLRES GPALVKPTQT LTLTCTFSGF SLSNFGEGLS WIRQPPGKGL EWLAHIYWDD DKRYNPSLKS RLTISKDTSR NQVVLTMTNM DPVDTATYYC ARRETVFYWY FDVWGQGTTV TVSSASTKGP SVFPLAPSSK STSGGTAALG CLVKDYFPEP VTVSWNSGAL TSGVHTFPAV LQSSGLYSLS SVVTVPSSSL GTQTYICNVN HKPSNTKVDK KVEPKSCEKT HTCPPCPAPE AAGAPSVFLF PPKPKDTLMI SRTPEVTCVV VDVSHEDPEV KFNWYVDGVE VHNAKTKPRE EQYNSTYRVV SVLTVLHQDW LNGKEYKCKV SNKALPAPIE KTISKAKGQP REPQVYTLPP SREEMTKNQV SLTCEVKGFY PSDIAVEWES NGQPENNYKT TPPVLDSDGS FFLYSKLTVD KSRWQQGNVF SCSVLHEALH SHYTQKSLSL SPGK (B chain) QMQLVESGGG VVQPGRSLRL SCAASGFTFR TYGMHWVRQA PGKGLEWVAV IWYDGSNKHY ADSVKGRFTI SRDNSKNTLY LQMNSLRAED TAVYYCARAP QWYLVHEAFD IWGQGTMVTV SSASTKGPSV FPLAPSSKST SGGTAALGCL VKDYFPEPVT VSWNSGALTS GVHTFPAVLQ SSGLYSLSSV VTVPSSSLGT QTYICNVNHK PSNTKVDKKV EPKSCRKTHT CPPCPAPEAA GAPSVFLFPP KPKDTLMISR TPEVTCVVVD VSHEDPEVKF NWYVDGVEVH NAKTKPREEQ YNSTYRVVSV LTVLHQDWLN GKEYKCKVSN KALPAPIEKT ISKAKGQPRE PQVYTLPPSR EEMTKNQVSL TCLVKGFYPS DIAVEWESNG QPENNYKTTP PVLDSDGSFF LYSRLTVDKS RWQQGNVFSC SVLHEALHSH YTQKSLSLSP GK (C chain) EVQLVESGGG LVQPGGSLRL SCAASGFTFS SYAMSWVRQA PGKGLEWVAS ISSGDTTYYP DSVKGRFTIS RDNAKNSLYL QMNSLRAEDT AVYYCARNEG YYFGLTLWGQ GTLVTVSSAS TKGPSVFPLA PSSKSTSGGT AALGCLVKDY FPEPVTVSWN SGALTSGVHT FPAVLQSSGL YSLSSVVTVP SSSLGTQTYI CNVNHKPSNT KVDKKVEPKS C (D chain) DIQMTQSPSS LSASVGDRVT ITCRASQSVD EEGDSYMNWY QQKPGKAPKL LIYAASNLES GVPSRFSGSG SGTDFTLTIS SLQPEDFATY YCQQSNKDPP TFGGGTKVEI KRTVAAPSVF IFPPSDEQLK SGTASVVCLL NNFYPREAKV QWKVDNALQS GNSQESVTEQ DSKDSTYSLS STLTLSKADY EKHKVYACEV THQGLSSPVT KSFNRGEC (E chain) SYVLTQPPSV SVAPGQTARI TCGGNNLGSK SVHWYQQKPG QAPVLVVYDD KDRPSWIPER FSGSNSGNTA TLTISRGEAG DEADYYCQVW DSKSDHVVFG GGTKLTVLGQ PKAAPSVTLF PPSSEELQAN KATLVCLISD FYPGAVTVAW KADSSPVKAG VETTTPSKQS NNKYAASSYL SLTPEQWKSH RSYSCQVTHE GSTVEKTVAP TECS (Disulfide bridge: A23-A92, A138-A198, A218-C221, A245-A320, A371-A427, A447-D218, A488-A548, A594-A652, A453-B231, A456-B234, B22-B96, B225-E213, B266-B326, B372-B430, C22-C95, C145-C201, D23-D92, D138-D198, E22-E87, E136-E195)

Efficacy
  Anti-inflammatory

Targets
  IL13
  IL4
  TSLP

Pathways of the targets
  Cytokine-cytokine receptor interaction (hsa04060)
  JAK-STAT signaling pathway (hsa04630)

Classification
  Target-based classification of drugs > Cytokines and receptors > Cytokines > Interleukins > IL4
  Target-based classification of drugs > Cytokines and receptors > Cytokines > Interleukins > IL13
  Target-based classification of drugs > Cytokines and receptors > Cytokines > CSF and other factors > TSLP

Comment
  Treatment of atopic dermatitis and other immune/ inflammatory conditions

Cross-references
  CAS: 2981469-90-1
  PubChem: 503268982
